# Adenosine triphosphate
Organism: Homo sapiens

Receptors in cell-cell communication lists:
GPR17 (Uracil nucleotide/cysteinyl leukotriene receptor): listed by MEBOCOST, MetaLinksDB; metabolite receptor; metabolite activation
ITPR1 (Inositol 1,4,5-trisphosphate-gated calcium channel ITPR1): listed by MEBOCOST, MetaLinksDB; metabolite receptor; metabolite activation
P2RX1 (P2X purinoceptor 1): listed by MEBOCOST, MetaLinksDB; metabolite receptor; metabolite activation; score 998; PMID 24335194
P2RX2 (P2X purinoceptor 2): listed by MEBOCOST, MetaLinksDB; metabolite receptor; metabolite activation; score 994; PMID 24335194
P2RX3 (P2X purinoceptor 3): listed by MEBOCOST, MetaLinksDB; metabolite receptor; metabolite activation; score 987; PMID 24335194
P2RX4 (P2X purinoceptor 4): listed by MEBOCOST, MetaLinksDB; metabolite receptor; metabolite activation; score 997; PMID 24335194
P2RX6 (P2X purinoceptor 6): listed by MEBOCOST, MetaLinksDB; metabolite receptor; metabolite activation; score 971; PMID 24335194
P2RX7 (P2X purinoceptor 7): listed by MEBOCOST, MetaLinksDB; metabolite receptor; metabolite activation; PMID 24335194
P2RY1 (P2Y purinoceptor 1): listed by MEBOCOST, MetaLinksDB; metabolite receptor; metabolite activation; metabolite inhibition; metabolite binding; score 999; PMID 24335194
P2RY11 (P2Y purinoceptor 11): listed by MEBOCOST, MetaLinksDB; metabolite receptor; metabolite activation; PMID 24335194
P2RY12 (P2Y purinoceptor 12): listed by MEBOCOST, MetaLinksDB; metabolite receptor; metabolite binding; score 976; metabolite activation; PMID 24335194
P2RY13 (P2Y purinoceptor 13): listed by MEBOCOST, MetaLinksDB; metabolite receptor; metabolite activation; metabolite binding; score 878; PMID 24335194
P2RY2 (P2Y purinoceptor 2): listed by MEBOCOST, MetaLinksDB; metabolite receptor; metabolite activation; metabolite binding; score 998; PMID 24335194
P2RY4 (P2Y purinoceptor 4): listed by MEBOCOST, MetaLinksDB; metabolite receptor; metabolite activation; metabolite inhibition; metabolite binding; score 987; PMID 24335194
P2RY6 (P2Y purinoceptor 6): listed by MEBOCOST, MetaLinksDB; metabolite receptor; metabolite activation; score 944; PMID 24335194
RYR1 (Ryanodine receptor 1): listed by MEBOCOST, MetaLinksDB; metabolite receptor; metabolite activation
RYR2 (Ryanodine receptor 2): listed by MEBOCOST, MetaLinksDB; metabolite receptor; metabolite activation
RYR3 (Ryanodine receptor 3): listed by MEBOCOST, MetaLinksDB; metabolite receptor; metabolite activation
TRPM4 (Transient receptor potential cation channel subfamily M member 4): listed by MEBOCOST, MetaLinksDB; metabolite receptor; channel; metabolite inhibition; metabolite activation
ABCB1 (ATP-dependent translocase ABCB1): listed by MetaLinksDB; metabolite activation; score 994
ABCC8 (ATP-binding cassette sub-family C member 8): listed by MetaLinksDB; metabolite inhibition; score 997
ACVR1 (Activin receptor type-1): listed by MetaLinksDB; metabolite binding; score 800
ACVR1B (Activin receptor type-1B): listed by MetaLinksDB; metabolite binding; score 900
ACVRL1 (Activin receptor type-1-like): listed by MetaLinksDB; metabolite binding; score 800
ADGRA1 (Adhesion G protein-coupled receptor A1): listed by MetaLinksDB; metabolite binding; score 413
ADGRA2 (Adhesion G protein-coupled receptor A2): listed by MetaLinksDB; metabolite binding; score 413
ADGRA3 (Adhesion G protein-coupled receptor A3): listed by MetaLinksDB; metabolite binding; score 413
ALK (ALK tyrosine kinase receptor): listed by MetaLinksDB; metabolite binding; score 914
AMHR2 (Anti-Muellerian hormone type-2 receptor): listed by MetaLinksDB; metabolite binding; score 800
CFTR (Cystic fibrosis transmembrane conductance regulator): listed by MetaLinksDB; metabolite activation; score 999
DHX58 (ATP-dependent RNA helicase DHX58): listed by MetaLinksDB; metabolite inhibition; score 909
EGFR (Epidermal growth factor receptor): listed by MetaLinksDB; metabolite activation; score 988
FZD5 (Frizzled-5): listed by MetaLinksDB; metabolite activation; score 900
GPR35 (G protein-coupled receptor 35): listed by MetaLinksDB; metabolite activation; score 800
GUCY1A1 (Guanylate cyclase soluble subunit alpha-1): listed by MetaLinksDB; metabolite binding; score 450
GUCY1A2 (Guanylate cyclase soluble subunit alpha-2): listed by MetaLinksDB; metabolite binding; score 450
GUCY1B1 (Guanylate cyclase soluble subunit beta-1): listed by MetaLinksDB; metabolite binding; score 450
GUCY2C (Guanylyl cyclase C): listed by MetaLinksDB; metabolite binding; score 502
GUCY2D (Retinal guanylyl cyclase 1): listed by MetaLinksDB; metabolite binding; score 896; metabolite inhibition
GUCY2F (Retinal guanylyl cyclase 2): listed by MetaLinksDB; metabolite binding; score 495
IFNGR1 (Interferon gamma receptor 1): listed by MetaLinksDB; metabolite inhibition; score 900
IFNGR2 (Interferon gamma receptor 2): listed by MetaLinksDB; metabolite inhibition; score 900
INSR (Insulin receptor): listed by MetaLinksDB; metabolite binding; score 981
ITGA1 (Integrin alpha-1): listed by MetaLinksDB; metabolite binding; score 900
ITGB5 (Integrin beta-5): listed by MetaLinksDB; metabolite binding; score 900
KCNJ11 (ATP-sensitive inward rectifier potassium channel 11): listed by MetaLinksDB; metabolite inhibition; score 995
KCNJ15 (ATP-sensitive inward rectifier potassium channel 15): listed by MetaLinksDB; metabolite activation; score 725
KIT (Mast/stem cell growth factor receptor Kit): listed by MetaLinksDB; metabolite inhibition; score 924
LGR4 (Leucine-rich repeat-containing G protein-coupled receptor 4): listed by MetaLinksDB; metabolite binding; score 413
LGR5 (Leucine-rich repeat-containing G protein-coupled receptor 5): listed by MetaLinksDB; metabolite binding; score 413
LGR6 (Leucine-rich repeat-containing G protein-coupled receptor 6): listed by MetaLinksDB; metabolite binding; score 413
LPAR6 (Lysophosphatidic acid receptor 6): listed by MetaLinksDB; metabolite activation; score 900
MET (Hepatocyte growth factor receptor): listed by MetaLinksDB; metabolite binding; score 982
NLRP1 (NACHT, LRR and PYD domains-containing protein 1): listed by MetaLinksDB; metabolite binding; score 927
NLRP4 (NACHT, LRR and PYD domains-containing protein 4): listed by MetaLinksDB; metabolite inhibition; score 900
NPR1 (Atrial natriuretic peptide receptor 1): listed by MetaLinksDB; metabolite binding; score 529
NPR2 (Atrial natriuretic peptide receptor 2): listed by MetaLinksDB; metabolite binding; score 511
NPR3 (Atrial natriuretic peptide receptor 3): listed by MetaLinksDB; metabolite binding; score 450
P2RX5 (P2X purinoceptor 5): listed by MEBOCOST; metabolite receptor; PMID 24335194
P2RY10 (Putative P2Y purinoceptor 10): listed by MetaLinksDB; metabolite activation; score 900
P2RY14 (P2Y purinoceptor 14): listed by MetaLinksDB; metabolite activation; score 844
P2RY8 (S-geranylgeranyl-glutathione receptor P2RY8): listed by MetaLinksDB; metabolite activation; score 800
PANX1 (Pannexin-1): listed by MetaLinksDB; metabolite inhibition; score 988; metabolite activation
RIGI (Antiviral innate immune response receptor RIG-I): listed by MetaLinksDB; metabolite binding; score 985; metabolite inhibition
RXFP1 (Relaxin receptor 1): listed by MetaLinksDB; metabolite binding; score 939
RXFP2 (Relaxin receptor 2): listed by MetaLinksDB; metabolite binding; score 939
SCNN1A (Epithelial sodium channel subunit alpha): listed by MetaLinksDB; metabolite inhibition; score 977
SCNN1B (Epithelial sodium channel subunit beta): listed by MetaLinksDB; metabolite inhibition; score 941
SCNN1D (Epithelial sodium channel subunit delta): listed by MetaLinksDB; metabolite inhibition; score 941
SCNN1G (Epithelial sodium channel subunit gamma): listed by MetaLinksDB; metabolite inhibition; score 977
SLC2A1 (Solute carrier family 2, facilitated glucose transporter member 1): listed by MetaLinksDB; metabolite activation; score 987
TLR1 (Toll-like receptor 1): listed by MetaLinksDB; metabolite binding; score 562
TLR10 (Toll-like receptor 10): listed by MetaLinksDB; metabolite binding; score 561
TLR2 (Toll-like receptor 2): listed by MetaLinksDB; metabolite binding; score 629
TLR3 (Toll-like receptor 3): listed by MetaLinksDB; metabolite binding; score 948; metabolite activation
TLR4 (Toll-like receptor 4): listed by MetaLinksDB; metabolite binding; score 690
TLR6 (Toll-like receptor 6): listed by MetaLinksDB; metabolite binding; score 562
TLR7 (Toll-like receptor 7): listed by MetaLinksDB; metabolite binding; score 948
TLR8 (Toll-like receptor 8): listed by MetaLinksDB; metabolite binding; score 468
TLR9 (Toll-like receptor 9): listed by MetaLinksDB; metabolite binding; score 948